Data on one enzyme class from the literature (BRENDA) (part 2 of 6)

Bogati, M.S.; Pocsi, I.; Maticsek, J.; Boross, P.; Tozser, J.; Szentirmai, A. NADP-specific glutamate dehydrogenase of Penicillium chrysogenum has a homohexamer structure (1996), J. Basic Microbiol., 36, 371-375.
Organisms: Penicillium chrysogenum, Penicillium chrysogenum NCAIM 00237
Natural substrates and products: L-glutamate + NADP+ + H2O <=> 2-oxoglutarate + NADPH + NH3 [Penicillium chrysogenum, Penicillium chrysogenum NCAIM 00237]
Cofactors: NADP+ [Penicillium chrysogenum]; NADPH [Penicillium chrysogenum]
Subunits: homohexamer (alpha6, 6 * 56000, SDS-PAGE) [Penicillium chrysogenum]
Molecular weight: 56000 Da (alpha6, 6 * 56000, SDS-PAGE) [Penicillium chrysogenum]; 339000 Da (gel filtration) [Penicillium chrysogenum]

Krauth-Siegel, R.L.; Mueller, J.G.; Lottspeich, F.; Schirmer, R.H. Glutathione reductase and glutamate dehydrogenase of Plasmodium falciparum, the causative agent of tropical malaria (1996), Eur. J. Biochem., 235, 345-350.
Organisms: Plasmodium falciparum
Natural substrates and products: L-glutamate + NADP+ + H2O <=> 2-oxoglutarate + NADPH + NH3
Cofactors: NADP+; NADPH
Specific activity: 74.5 µmol/min/mg (oxidative deamination at pH 7.0 and 70°C)
Subunits: hexamer
Purification: co-purification with glutathione disulfide reductase

Kobayashi, T.; Higuchi, S.; Kimura, K.; Kudo, T.; Horikoshi, K. Properties of glutamate dehydrogenase and its involvement in alanine production in a hyperthermophilic archaeon, Thermococcus profundus (1995), J. Biochem., 118, 587-592.
Organisms: Thermococcus profundus
Natural substrates and products: L-glutamate + NADP+ + H2O <=> 2-oxoglutarate + NADPH + NH3
Cofactors: NADP+; NADPH
Inhibitors (-): Hg2+ (at 0.1 mM, complete activity loss)
Subunits: homohexamer (alpha6, 6 * 43000, SDS-PAGE)
Molecular weight: 43000 Da (alpha6, 6 * 43000, SDS-PAGE); 263000 Da
pH optimum: 7 (oxidative deamination); 7.2 (reductive amination)
pH range: 4-10 (fully active after 60 min)
Temperature optimum: 85 °C
Thermal stability: 80 °C (50% activity after 4 h); 90 °C (50% activity after 1 h)

Baars, J.J.P.; Op den Camp, H.J.M.; van Hoek, A.H.A.M.; van der Drift, C.; Van Griensven, L.J.L.D.; Visser, J.; Vogels, G.D. Purification and characterization of NADP-dependent glutamate dehydrogenase from the commercial mushroom Agaricus bisporus (1995), Curr. Microbiol., 30, 211-217.
Organisms: Agaricus bisporus
Natural substrates and products: L-glutamate + NADP+ + H2O <=> 2-oxoglutarate + NADPH + NH3
Substrates and products: 2-oxoglutarate + NH4+ + NADPH -> L-glutamate + NADP+
Cofactors: NADP+; NADPH
Inhibitors (-): ADP (at 4 mM slight inhibitory); ATP (at 4 mM slight inhibitory); oxaloacetate (at 20 mM slight inhibitory); pyruvate (at 10 mM slight inhibitory); Urea (at 0°C 1 h at 2 M 65% inhibition)
KM: 0.074 mM for NADPH (reductive amination at 33°C); 0.117 mM for NADP+ (oxidative deamination at 33°C); 2.1 mM for NH4+ (reductive amination at 33°C); 3.2 mM for 2-oxoglutarate (reductive amination at 33°C); 27 mM for L-glutamate (oxidative deamination at 33°C)
Specific activity: 8.2 µmol/min/mg (reductive amination at 33°C)
Subunits: homohexamer (alpha6, 6 * 48000, SDS-PAGE)
Molecular weight: 48000 Da (alpha6, 6 * 48000, SDS-PAGE); 330000 Da (gel filtration)
pH optimum: 7.6 (reductive amination); 9 (oxidative deamination)
Temperature optimum: 34 °C (reductive amination)
Thermal stability: 25 °C (12% activity loss after 1 h); 37 °C (72% activity loss after 1 h); 55 °C (complete activity loss after 1 h)

Lebbink, J.H.G.; Eggen, R.I.L.; Geerling, A.C.M.; Consalvi, V.; Chiaraluce, R.; Scandurra, R.; de Vos, W.M. Exchange of domains of glutamate dehydrogenase from the hyperthermophilic archaeon Pyrococcus furiosus and the mesophilic bacterium Clostridium difficile: Effects on catalysis, thermoactivity and stability (1995), Protein Eng., 8, 1287-1294.
Organisms: Clostridioides difficile, Pyrococcus furiosus
Natural substrates and products: L-glutamate + NADP+ + H2O <=> 2-oxoglutarate + NADPH + NH3 [Pyrococcus furiosus, Clostridioides difficile]
Cofactors: NADP+ [Pyrococcus furiosus, Clostridioides difficile]; NADPH [Pyrococcus furiosus, Clostridioides difficile]
Cloning: expression in Escherichia coli, hybrid proteins containing the Pyrococcus furiosus glutamate and the Clostridium difficile cofactor binding domain with reduced substrate binding affinity [Pyrococcus furiosus, Clostridioides difficile]

BRENDA reference 391659
Organisms: Escherichia coli
Natural substrates and products: L-glutamate + NADP+ + H2O <=> 2-oxoglutarate + NADPH + NH3
Cofactors: NADP+; NADPH
Crystal structure: three non-isomorphous crystal forms, all belong to orthorhombic system, homohexamers, one grown from ammonium sulfate, two from L-glutamate, 3.0 A resolution

Ohshima, T.; Nishida, N. Purification and properties of extremely thermostable glutamate dehydrogenase from two hyperthermophilic archaebacteria, Pyrococcus woesei and Pyrococcus furiosus (1993), Biosci. Biotechnol. Biochem., 57, 945-951.
Organisms: Pyrococcus furiosus, Pyrococcus woesei
Natural substrates and products: L-glutamate + NADP+ + H2O <=> 2-oxoglutarate + NADPH + NH3 [Pyrococcus furiosus, Pyrococcus woesei]
Cofactors: NADP+ [Pyrococcus furiosus, Pyrococcus woesei]; NADPH [Pyrococcus furiosus, Pyrococcus woesei]
Activators (+): KCl (at concentrations below 1 mM) [Pyrococcus woesei]; KCl (at concentrations below 2 mM) [Pyrococcus furiosus]
Inhibitors (-): AlCl3 (at 1 mM, 30% inhibition) [Pyrococcus furiosus]; AlCl3 (at 1 mM, 21% inhibition) [Pyrococcus woesei]; HgCl2 (at 1 mM, 64% inhibition) [Pyrococcus furiosus]; HgCl2 (at 1 mM, 45% inhibition) [Pyrococcus woesei]; MnCl2 (at 1 mM, 63% inhibition) [Pyrococcus furiosus]; MnCl2 (at 1 mM, 20% inhibition) [Pyrococcus woesei]; Pb(CH3COO)2 (at 1 mM, 59% inhibition) [Pyrococcus furiosus]; Pb(CH3COO)2 (at 1 mM, 64% inhibition) [Pyrococcus woesei]; pyridoxal 5'-phosphate (at 1 mM, 35% inhibition) [Pyrococcus furiosus]; pyridoxal 5'-phosphate (at 1 mM, 45% inhibition) [Pyrococcus woesei]; Urea (inactivation with 2 mM urea) [Pyrococcus furiosus]; Urea (fully active at 20°C in 8 mM urea) [Pyrococcus woesei]
Specific activity: 10.3 µmol/min/mg (oxidative deamination at 50°C and pH 8.2) [Pyrococcus furiosus]; 24.3 µmol/min/mg (oxidative deamination at 50°C and pH 8.2) [Pyrococcus woesei]
Subunits: homohexamer (alpha6, 6 * 47000, SDS-PAGE) [Pyrococcus furiosus, Pyrococcus woesei]
Molecular weight: 47000 Da (alpha6, 6 * 47000, SDS-PAGE) [Pyrococcus furiosus, Pyrococcus woesei]; 300000 Da (gel filtration) [Pyrococcus furiosus, Pyrococcus woesei]
pH optimum: 7.4 (reductive amination at 50°C) [Pyrococcus furiosus, Pyrococcus woesei]; 8.2 (oxidative deamination at 50°C) [Pyrococcus furiosus, Pyrococcus woesei]
pH range: 4-10 [Pyrococcus furiosus, Pyrococcus woesei]
Temperature optimum: 100 °C (oxidative deamination) [Pyrococcus furiosus, Pyrococcus woesei]
Thermal stability: 105 °C (full activity after 10 min, 50% activity after 90 min) [Pyrococcus furiosus, Pyrococcus woesei]; 115 °C (inactivation after 10 min) [Pyrococcus furiosus, Pyrococcus woesei]
Storage: 4°C, 10 mM potassium phosphate buffer, pH 7.2, 0.1 mM EDTA, 0.1 mM DTT, 5 months, no activity loss [Pyrococcus furiosus, Pyrococcus woesei]

Hudson, R.C.; Ruttersmith, L.D.; Daniel, R.M. Glutamate dehydrogenase from the extremely thermophilic archaebacterial isolate AN1 (1993), Biochim. Biophys. Acta, 1202, 244-250.
Organisms: Thermococcus sp.
Natural substrates and products: L-glutamate + NADP+ + H2O <=> 2-oxoglutarate + NADPH + NH3
Substrates and products: 2-oxoglutarate + NH4+ + NADPH -> L-glutamate + NADP+
Cofactors: NADP+; NADPH
Activators (+): CaCl2 (at 5 mM, 135% activation, oxidative deamination); MgCl2 (at 5 mM, 104% activity, oxidative deamination); MnCl2 (at 5 mM, 250% activity, oxidative deamination)
Inhibitors (-): HgCl2 (at 1 mM, no activity, oxidative deamination)
KM: 0.038 mM for NADP+ (oxidative deamination at 80°C); 0.066 mM for NADPH (reductive amination at 80°C); 1.7 mM for 2-oxoglutarate (reductive amination at 80°C); 9.12 mM for L-glutamate (oxidative deamination at 80°C); 15.5 mM for NH4+ (reductive amination at 80°C)
Specific activity: 464 µmol/min/mg (oxidative deamination at 80°C and pH 7.54); 2940 µmol/min/mg (reductive amination at 80°C and pH 7.54)
Subunits: homotetramer (alpha4, 4 * 47000, SDS-PAGE)
Molecular weight: 47000 Da (alpha4, 4 * 47000, SDS-PAGE); 204000 Da (gel filtration)
pH optimum: 8.3 (reductive amination and oxidative deamination)
Thermal stability: 90 °C (50% activity after 12.5 h in 0.1 M NaH2PO4/Na2HPO4)
Stability: 10 mM MOPS-NaOH pH 7.1 and 0.3-0.4 M NaCl is the best buffer

Pamula, F.; Wheldrake, J.F. Purification and properties of the NADP-dependent glutamate dehydrogenase from Dictyostelium discoideum (1991), Mol. Cell. Biochem., 105, 85-92.
Organisms: Dictyostelium discoideum
Natural substrates and products: L-glutamate + NADP+ + H2O <=> 2-oxoglutarate + NADPH + NH3
Substrates and products: 2-oxoglutarate + NH4+ + NADPH -> L-glutamate + NADP+
Cofactors: NADP+; NADPH
Activators (+): ADP (at 1 mM, 11% activation); GTP (at 0.083 mM 22% activation)
Inhibitors (-): AMP (slight inhibitory); p-hydroxymercuribenzoic acid (at 0.08 mM, 50% inhibition)
KM: 0.0097 mM for NADPH (reductive amination); 1.2 mM for 2-oxoglutarate (reductive amination); 2.2 mM for NH4+ (reductive amination)
Specific activity: 121 µmol/min/mg (reductive amination at 30°C)
Subunits: homohexamer (alpha6, 6 * 52000, SDS-PAGE)
Molecular weight: 52000 Da (alpha6, 6 * 52000, SDS-PAGE); 294000 Da (gel filtration)
pH optimum: 7.8 (reductive amination)

Bonete, M.J.; Camacho, M.L.; Candenas, E. Analysis of the kinetic mechanism of halophilic NADP-dependent glutamate dehydrogenase (1990), Biochim. Biophys. Acta, 1041, 305-310.
Organisms: Halobacterium salinarum, Halobacterium salinarum NRC 36014
Natural substrates and products: L-glutamate + NADP+ + H2O <=> 2-oxoglutarate + NADPH + NH3 [Halobacterium salinarum, Halobacterium salinarum NRC 36014]
Cofactors: NADP+ [Halobacterium salinarum]; NADPH [Halobacterium salinarum]
Inhibitors (-): hydroxylamine (competitive inhibitor with ammonia and uncompetitive inhibitor with both 2-oxoglutarate and NADPH) [Halobacterium salinarum]; succinate (competitive inhibitor with 2 oxoglutarate, uncompetitive with NADPH and non-competitive with ammonia) [Halobacterium salinarum]

Op den Camp, H.J.M.; Liem, K.D.; Meesters, P.; Hermans, J.M.H.; van der Drift, C. Purification and characterization of the NADP-dependent glutamate dehydrogenase from Bacillus fastidiosus (1989), Antonie van Leeuwenhoek, 55, 303-311.
Organisms: Metabacillus fastidiosus
Natural substrates and products: L-glutamate + NADP+ + H2O <=> 2-oxoglutarate + NADPH + NH3
Substrates and products: 2-oxoglutarate + NH4+ + NADPH -> L-glutamate + NADP+; L-glutamate + NADP+ + H2O <=> 2-oxoglutarate + NADPH + NH3 (product: biphasic kinetic behavior for ammonia)
Cofactors: NADP+; NADPH
Inhibitors (-): fumarate (at 5 mM 20% inhibition); malate (at 5 mM, 20% inhibition)
KM: 0.013 mM for NADP+ (oxidative deamination); 0.027 mM for NADPH (reductive amination); 0.5 mM for 2-oxoglutarate (reductive amination); 6.5 mM for NH4+ (reductive amination); 20 mM for NH4+ (reductive amination); 44 mM for L-glutamate (oxidative deamination)
Specific activity: 388 µmol/min/mg (reductive amination)
Subunits: homohexamer (alpha6, 6 * 48000, SDS-PAGE)
Molecular weight: 48000 Da (alpha6, 6 * 48000, SDS-PAGE)
pH optimum: 7.7 (reductive amination); 8.6 (oxidative deamination)
Temperature optimum: 60 °C
Thermal stability: 55 °C (9% activity loss after 5 min); 70 °C (complete inactivation)

Vancurova, I.; Vancura, A.; Volc, J.; Kopecky, J.; Neuzil, J.; Basarova, G.; Behal, V. Purification and properties of NADP-dependent glutamate dehydrogenase from Streptomyces fradiae (1989), J. Gen. Microbiol., 135, 3311-3318.
Organisms: Streptomyces fradiae
Natural substrates and products: L-glutamate + NADP+ + H2O <=> 2-oxoglutarate + NADPH + NH3
Substrates and products: 2-oxoglutarate + NH4+ + NADPH -> L-glutamate + NADP+
Cofactors: NADP+; NADPH
Inhibitors (-): 4-chloromercuribenzoate (at 0.01 mM, 35% inhibition); ADP (at 1 mM, 57% inhibition for oxidative deamination and 23% inhibition for reductive amination respectively); AMP (slight inhibitory); HgCl2 (at 0.01 mM, 27% inhibition)
KM: 0.07 mM for NADPH (reductive amination); 0.12 mM for NADP+ (oxidative deamination); 1.54 mM for 2-oxoglutarate (reductive amination); 28.6 mM for L-glutamate (oxidative deamination); 30.8 mM for NH4+ (reductive amination)
Specific activity: 1.68 µmol/min/mg (oxidative deamination); 10.92 µmol/min/mg (reductive amination)
Subunits: homotetramer (alpha4, 4 * 49000, SDS-PAGE)
Molecular weight: 49000 Da (alpha4, 4 * 49000, SDS-PAGE); 200000 Da (gel filtration)
pH optimum: 8.4 (reductive amination); 9.3 (oxidative deamination)
Storage: 4°C and -25°C, 0.2 M Tris/HCl buffer, pH 7.4, 24 h or 2 months respectively, 100% activity

BRENDA reference 391667
Organisms: Escherichia coli, Escherichia coli K2
Natural substrates and products: L-glutamate + NADP+ + H2O <=> 2-oxoglutarate + NADPH + NH3 [Escherichia coli, Escherichia coli K2]
Cofactors: NADP+ [Escherichia coli]; NADPH [Escherichia coli]
Inhibitors (-): pyridoxal 5'-phosphate (at 10 mM, 90% inhibition, complete protection when 16.8 mM 2-oxoglutarate and 1.68 mM NADP+ are added) [Escherichia coli]
pH optimum: 8 (reductive amination) [Escherichia coli]; 9 (oxidative deamination) [Escherichia coli]

Martinez-Bilbao, M.; Martinez, A.; Urkijo, I.; Llama, M.J.; Serra, J.L. Induction, isolation, and some properties of the NADPH-dependent glutamate dehydrogenase from the nonheterocystous cyanobacterium Phormidium laminosum (1988), J. Bacteriol., 170, 4897-4902.
Organisms: Phormidium laminosum
Natural substrates and products: L-glutamate + NADP+ + H2O <=> 2-oxoglutarate + NADPH + NH3
Cofactors: NADP+; NADPH
Inhibitors (-): Glutaric acid (at 20 mM, 25% inhibition); L-Glutamic acid (at 20 mM 25% inhibition); L-tryptophan (at 20 mM, 15% inhibition); Urea (no activity at 6 mM)
KM: 0.064 mM for NADPH (reductive amination); 1.25 mM for 2-oxoglutarate (reductive amination)
Specific activity: 32.9 µmol/min/mg (reductive amination at 30°C)
Molecular weight: 280000 Da (gel filtration)
pH optimum: 7.5 (reductive amination in potassium phosphate buffer); 8 (reductive amination in Tris hydrochloride buffer)
Temperature optimum: 60 °C (reductive amination)
Thermal stability: 72 °C (complete inactivation)
Stability: unstable when frozen at -20°C after a few h even with addition of 50% v/v glycerol

Turner, A.C.; Lushbaugh, W.B. Trichomonas vaginalis: characterization of its glutamate dehydrogenase (1988), Exp. Parasitol., 67, 47-53.
Organisms: Trichomonas vaginalis
Natural substrates and products: L-glutamate + NADP+ + H2O <=> 2-oxoglutarate + NADPH + NH3
Cofactors: NADP+; NADPH
Activators (+): GDP (at 1 mM five-fold Michaelis Menten constant of 2-oxoglutarate); IDP (at 1 mM five-fold Michaelis Menten constant of 2-oxoglutarate)
Inhibitors (-): 2-oxoglutarate (competitive inhibitor of the deamination); glutamate (competitive inhibitor of the amination reaction)
Ki: 0.45 mM for 2-oxoglutarate (competitive); 5.6 mM for glutamate (competitive inhibitor)
KM: 0.01 mM for NADPH (reductive amination); 0.04 mM for NADP+ (oxidative deamination)
Specific activity: 133 µmol/min/mg (reductive amination at 37°C and pH 6.7)
Localisation: soluble
Molecular weight: 230000 Da (gel filtration)
pH optimum: 6.7 (reductive amination); 8 (oxidative deamination)
Thermal stability: 57 °C (after 1 h stable)
Purification: partially

Bascomb, N.F.; Schmidt, R.R. Purification and partial kinetic and physical characterization of two chloroplast-localized NADP-specific glutamate dehydrogenase isoenzymes and their preferential accumulation in Chlorella sorokiniana cells cultured at low or high ammonium levels (1987), Plant Physiol., 83, 75-84.
Organisms: Chlorella sorokiniana
Natural substrates and products: L-glutamate + NADP+ + H2O <=> 2-oxoglutarate + NADPH + NH3
Substrates and products: 2-oxoglutarate + NH4+ + NADPH -> L-glutamate + NADP+
Cofactors: NADP+; NADPH
KM: 0.031 mM for NADP+ (oxidative deamination); 0.04 mM for NADP+ (oxidative deamination); 3.3 mM for NH4+ (reductive amination alpha-isoenzyme, depending on NADPH-concentration); 32.3 mM for L-glutamate (oxidative deamination); 38.2 mM for L-glutamate (oxidative deamination); 75 mM for NH4+ (reductive amination beta-isoenzyme)
Localisation: chloroplast
Subunits: x * 55500, SDS-PAGE, alpha-holoenzyme; x * 53000, SDS-PAGE, beta-holoenzyme
Molecular weight: 53000 Da (x * 53000, SDS-PAGE, beta-holoenzyme); 55500 Da (x * 55500, SDS-PAGE, alpha-holoenzyme)
Stability: purification under anoxically conditions, 2 mM dithiothreitol stabilizes

Weining, S.; Nicholas, D.J.D. Purification and properties of NADP+-dependent glutamate dehydrogenase from Nitrobacter hamburgensis strain X14 (1987), Phytochemistry, 26, 2151-2153.
Organisms: Nitrobacter hamburgensis, Nitrobacter hamburgensis X14
Natural substrates and products: L-glutamate + NADP+ + H2O <=> 2-oxoglutarate + NADPH + NH3 [Nitrobacter hamburgensis, Nitrobacter hamburgensis X14]
Substrates and products: 2-oxoglutarate + NH4+ + NADPH -> L-glutamate + NADP+ [Nitrobacter hamburgensis, Nitrobacter hamburgensis X14]
Cofactors: NADP+ [Nitrobacter hamburgensis]; NADPH [Nitrobacter hamburgensis]
Inhibitors (-): fumarate (at 20 mM 30% inhibition) [Nitrobacter hamburgensis]; glyoxylate (at 20 mM, 30% inhibition) [Nitrobacter hamburgensis]; malate (at 20 mM, 30% inhibition) [Nitrobacter hamburgensis]; oxaloacetate (at 20 mM, 60% inhibition) [Nitrobacter hamburgensis]
KM: 5 mM for 2-oxoglutarate (reductive amination) [Nitrobacter hamburgensis]; 9 mM for NH4+ (reductive amination) [Nitrobacter hamburgensis]
Specific activity: 9.2 µmol/min/mg (reductive amination) [Nitrobacter hamburgensis]
Subunits: homohexamer (alpha6, 6 * 48000, SDS-PAGE) [Nitrobacter hamburgensis]
Molecular weight: 48000 Da (alpha6, 6 * 48000, SDS-PAGE) [Nitrobacter hamburgensis]; 310000 Da (gel filtration) [Nitrobacter hamburgensis]
pH optimum: 7.5 (reductive amination) [Nitrobacter hamburgensis]

Florencio, F.J.; Marques, S.; Candau, P. Identification and characterization of a glutamate dehydrogenase in the unicellular cyanobacterium Synechocystis PCC 6803 (1987), FEBS Lett., 223, 37-41.
Organisms: Synechocystis sp.
Natural substrates and products: L-glutamate + NADP+ + H2O <=> 2-oxoglutarate + NADPH + NH3
Substrates and products: 2-oxoglutarate + NH4+ + NADPH -> L-glutamate + NADP+
Cofactors: NADP+; NADPH
Activators (+): CaCl2 (at 20 mM, 25% and 108% activation of reductive amination and oxidative deamination respectively)
KM: 0.02 mM for NADPH (reductive amination); 1.5 mM for 2-oxoglutarate (reductive amiantion); 3.7 mM for NH4+ (reductive amination)
Subunits: homotetramer (alpha4, 4 * 46000, SDS-PAGE)
Molecular weight: 46000 Da (alpha4, 4 * 46000, SDS-PAGE); 208000 Da (gel filtration)
pH optimum: 7.5-8 (reductive amination)
Storage: 0-4°C, Tris-HCl buffer, pH 9.0, 2 months, 100% activity

Catmull, J.; Yellowlees, D.; Miller, D.J. NADP+-dependent glutamate dehydrogenase from Acropora formosa (1987), Mar. Biol., 95, 559-563.
Organisms: Acropora formosa
Natural substrates and products: L-glutamate + NADP+ + H2O <=> 2-oxoglutarate + NADPH + NH3
Substrates and products: 2-oxoglutarate + NH4+ + NADPH -> L-glutamate + NADP+; L-glutamate + NADP+ + H2O <=> 2-oxoglutarate + NADPH + NH3 (product: biphasic kinetic behavior for ammonia); L-glutamate + NADP+ + H2O <=> 2-oxoglutarate + NADPH + NH3 (product: biphasic kinetic behavior for L-glutamate)
Cofactors: NADP+; NADPH
KM: 0.03 mM for NADP+ (oxidative deamination); 0.11 mM for NADPH (reductive amination); 0.93 mM for 2-oxoglutarate (reductive amination); 9.2 mM for NH4+ (reductive amination); 18 mM for L-glutamate (oxidative deamination, biphasic kinetics); 81 mM for L-glutamate (oxidative deamination, biphasic kinetics); 416 mM for NH4+ (reductive amination)
Subunits: homohexamer (alpha6, 6 * 56000, SDS-PAGE)
Molecular weight: 56000 Da (alpha6, 6 * 56000, SDS-PAGE); 360000 Da (gel filtration)
pH optimum: 7.4-7.6 (oxidative deamination); 9.6-10 (reductive amination)
Thermal stability: 70 °C (after 25 min 10% activity); 75 °C (after 2 min 50% activity)
Stability: inactivated by freezing, less than 5% activity after one freeze/thaw cycle
Storage: 4°C after 7 days, 55% activity

Cioni, P.; Cavaliere, M.G.; Fissi, A.; Balestreri, E.; Felicioli, R. Glutamate dehydrogenase from E.coli kinetic structural and regulation studies (1986), Ital. J. Biochem., 35, 175A-177A.
Organisms: Escherichia coli
Natural substrates and products: L-glutamate + NADP+ + H2O <=> 2-oxoglutarate + NADPH + NH3
Cofactors: NADP+; NADPH
Activators (+): UTP (activates up to 70%)

Misono, H.; Goto, N.; Nagasaki, S. Purification, crystallization and properties of NADP+-specific glutamate dehydrogenase from Lactobacillus fermentum (1985), Agric. Biol. Chem., 49, 117-123.
Organisms: Enterococcus faecalis, Enterococcus faecalis IFO 12964, Lactococcus lactis, Lactococcus lactis IFO 12546, Limosilactobacillus fermentum, Limosilactobacillus fermentum IFO 3071, Streptococcus equinus, Streptococcus equinus IFO 12553
Natural substrates and products: L-glutamate + NADP+ + H2O <=> 2-oxoglutarate + NADPH + NH3 [Lactococcus lactis, Streptococcus equinus, Enterococcus faecalis, Limosilactobacillus fermentum, Streptococcus equinus IFO 12553, Lactococcus lactis IFO 12546, Enterococcus faecalis IFO 12964, Limosilactobacillus fermentum IFO 3071]
Substrates and products: 2-oxoglutarate + NH4+ + NADPH -> L-glutamate + NADP+ [Limosilactobacillus fermentum, Limosilactobacillus fermentum IFO 3071]
Cofactors: NADP+ [Lactococcus lactis, Streptococcus equinus, Enterococcus faecalis, Limosilactobacillus fermentum]; NADPH [Lactococcus lactis, Streptococcus equinus, Enterococcus faecalis, Limosilactobacillus fermentum]
KM: 0.044 mM for NADP+ (oxidative deamination) [Limosilactobacillus fermentum]; 0.078 mM for NADPH (reductive amination) [Limosilactobacillus fermentum]; 5.6 mM for 2-oxoglutarate (reductive amination) [Limosilactobacillus fermentum]; 6.76 mM for NH4+ (reductive amination) [Limosilactobacillus fermentum]; 79 mM for L-glutamate (oxidative deamination) [Limosilactobacillus fermentum]
Specific activity: 57.6 µmol/min/mg (reductive amination) [Limosilactobacillus fermentum]
Subunits: homohexamer (alpha6, 6 * 50000, SDS-PAGE) [Limosilactobacillus fermentum]
Molecular weight: 50000 Da (alpha6, 6 * 50000, SDS-PAGE) [Limosilactobacillus fermentum]; 300000 Da (gel filtration) [Limosilactobacillus fermentum]
pH optimum: 8 (reductive amination) [Limosilactobacillus fermentum]; 9 (oxidative deamination) [Limosilactobacillus fermentum]
Thermal stability: 70 °C (after 10 min in phosphate buffer pH 7.4 100% activity) [Limosilactobacillus fermentum]
Storage: -20°C, potassium phosphate buffer, pH 7.4, containing 0.01% 2-mercaptoethanol and 10% glycerol, 100% activity [Limosilactobacillus fermentum]

Agrawal, A.K.; Rao, V.K.M. Kinetic studies on glutamate dehydrogenase of Aspergillus ochraceus (1984), Indian J. Biochem. Biophys., 21, 386-388.
Organisms: Aspergillus ochraceus, Aspergillus ochraceus ATCC
Natural substrates and products: L-glutamate + NADP+ + H2O <=> 2-oxoglutarate + NADPH + NH3 [Aspergillus ochraceus, Aspergillus ochraceus ATCC]
Substrates and products: 2-oxoglutarate + NH4+ + NADPH -> L-glutamate + NADP+ [Aspergillus ochraceus, Aspergillus ochraceus ATCC]
Cofactors: NADP+ [Aspergillus ochraceus]; NADPH [Aspergillus ochraceus]
KM: 0.027 mM for NADPH (reductive amination) [Aspergillus ochraceus]; 2.41 mM for 2-oxoglutarate (reductive amination) [Aspergillus ochraceus]; 7.7 mM for NH4+ (reductive amination) [Aspergillus ochraceus]
pH optimum: 8 (reductive amination) [Aspergillus ochraceus]
Stability: 50% v/v glycerol and or bovine serum albumin in buffer enhances the stability, inactivated by freezing/thawing [Aspergillus ochraceus]
Storage: 0-4°C, after 15 or 30 days, 18% or 2% activity [Aspergillus ochraceus]

Botton, B.; Msatef, Y. Purification and properties of NADP-dependent glutamate dehydrogenase from Sphaerostilbe repens (1983), Physiol. Plant., 59, 438-444.
Organisms: Corallomycetella repens
Natural substrates and products: L-glutamate + NADP+ + H2O <=> 2-oxoglutarate + NADPH + NH3
Substrates and products: 2-oxoglutarate + NH4+ + NADPH -> L-glutamate + NADP+; L-glutamate + NADP+ + H2O <=> 2-oxoglutarate + NADPH + NH3 (product: biphasic kinetic behavior for ammonia)
Cofactors: NADP+; NADPH
KM: 0.043 mM for NADP+ (oxidative deamination); 0.049 mM for NADPH (reductive amination); 0.64 mM for 2-oxoglutarate (reductive amination); 2.6 mM for NH4+ (reductive amination, biphasic kinetics); 5.5 mM for L-glutamate (oxidative deamination); 21.2 mM for NH4+ (reductive amination); 21.2 mM for NH4+ (biphasic kinetics)
kcat: 1100 s-1 for NADPH
Subunits: homohexamer (alpha6, 6 * 48000, SDS-PAGE)
Molecular weight: 48000 Da (alpha6, 6 * 48000, SDS-PAGE); 280000 Da (non-denaturating PAGE)
pH optimum: 6.9 (reductive amination); 8.4 (oxidative deamination)
Thermal stability: 20 °C (stable for 15 h)
Stability: 2-mercaptoethanol and dithiothreitol stabilizes
Storage: 4°C, ten days and 25°C, 15 h, both 100% activity

Sarada, K.V.; Rao, N.A.; Venkitasubramanian, T.A. Isolation and characterisation of glutamate dehydrogenase from Mycobacterium smegmatis CDC 46 (1980), Biochim. Biophys. Acta, 615, 299-308.
Organisms: Mycolicibacterium smegmatis, Mycolicibacterium smegmatis CDC46
Natural substrates and products: L-glutamate + NADP+ + H2O <=> 2-oxoglutarate + NADPH + NH3 [Mycolicibacterium smegmatis, Mycolicibacterium smegmatis CDC46]
Cofactors: NADP+ [Mycolicibacterium smegmatis]; NADPH [Mycolicibacterium smegmatis]
Activators (+): Zn2+ (activates up to 0.1 mM) [Mycolicibacterium smegmatis]
Inhibitors (-): 4-chloromercuribenzoate (at 1 mM and 10 mM, 30% inhibition and 100% inhibition) [Mycolicibacterium smegmatis]; Hg2+ (at 1 mM, 10% inhibition) [Mycolicibacterium smegmatis]; Zn2+ (over 0.1 mM) [Mycolicibacterium smegmatis]
Specific activity: 80.2 µmol/min/mg (reductive amination) [Mycolicibacterium smegmatis]
Subunits: homohexamer (alpha6, 6 * 40000, SDS-PAGE) [Mycolicibacterium smegmatis]
Molecular weight: 40000 Da (alpha6, 6 * 40000, SDS-PAGE) [Mycolicibacterium smegmatis]; 245500 Da (gel filtration) [Mycolicibacterium smegmatis]
pH optimum: 8 (reductive amination) [Mycolicibacterium smegmatis]; 8.8-9.8 (oxidative deamination) [Mycolicibacterium smegmatis]
Temperature optimum: 60 °C (reductive amination and oxidative deamination) [Mycolicibacterium smegmatis]

Shimizu, H.; Kuratsu, T.; Hirata, F. Purification and some properties of glutamate dehydrogenase from Proteus inconstans (1979), J. Ferment. Technol., 57, 428-433.
Organisms: Proteus inconstans
Natural substrates and products: L-glutamate + NADP+ + H2O <=> 2-oxoglutarate + NADPH + NH3
Substrates and products: 2-oxoglutarate + NH4+ + NADPH -> L-glutamate + NADP+
Cofactors: NADP+; NADPH
Activators (+): ADP (at 0.3 mM 40% activation); ATP (at 0.3 mM, 60% activation of reductive amination)
Inhibitors (-): ADP (at 0.3 mM, 22% inhibition of oxidative deamination); AMP (at 0.3 mM 33% inhibition of oxidative deamination); Hg2+ (at 1 mM, 100% activity loss); iodoacetamide (at 4 mM, complete inactivation); N-ethylmaleimide (at 0.8 mM, 44% inhibition); p-chloromercuriphenyl sulfonate (inactivetes, can be reversed by addition of cysteine)
KM: 0.003 mM for NADPH (reductive amination); 0.023 mM for NADP+ (oxidative deamination); 0.37 mM for NH4+ (reductive amination); 2.3 mM for L-glutamate (oxidative deamination); 3.7 mM for L-glutamate (reductive amination)
Specific activity: 231 µmol/min/mg (oxidative deamination at 25°C)
Subunits: x * 40000, SDS-PAGE
Molecular weight: 40000 Da (x * 40000, SDS-PAGE); 400000 Da (gel filtration)
pH optimum: 8.5 (reductive amination); 10 (oxidative deamination)
Temperature optimum: 40 °C
pH stability: 6-9 (unstable below pH 5.0 or above pH 10.0)
Thermal stability: 50 °C (irreversible heat inactivation)
Crystal structure: dialysis against ammonium sulfate solution

Leicht, W.; Werber, M.M.; Eisenberg, H. Purification and characterization of glutamate dehydrogenase from Halobacterium of the Dead Sea (1978), Biochemistry, 17, 4004-4010.
Organisms: Halobacterium sp.
Natural substrates and products: L-glutamate + NADP+ + H2O <=> 2-oxoglutarate + NADPH + NH3
Substrates and products: 2-oxoglutarate + NH4+ + NADPH -> L-glutamate + NADP+
Cofactors: NADP+; NADPH
KM: 0.024 mM for NADPH (reductive amination); 0.061 mM for NADP+ (oxidative deamination); 3 mM for 2-oxoglutarate (reductive amination at 25°C); 14.2 mM for L-glutamate (oxidative deamination); 16.6 mM for NH4+ (reductive amination)
Subunits: homotetramer (alpha4, 4 * 53500, SDS-PAGE)
Molecular weight: 53500 Da (alpha4, 4 * 53500, SDS-PAGE); 212000 Da (sedimentation equilibrium and sedimentation velocity and diffusion coefficient)
Thermal stability: 65 °C (at 4.3 M NaCl stable for several h)
Stability: in absence of salt it is irreversibly inactivated, optimal NaCl concentration is 1.1 M

Juan, S.M.; Segura, E.L.; Cazzulo, J.J. Purification and some properties of the NADP-linked glutamate dehydrogenase from Trypanosoma cruzi (1978), Int. J. Biochem., 9, 395-400.
Organisms: Trypanosoma cruzi
Natural substrates and products: L-glutamate + NADP+ + H2O <=> 2-oxoglutarate + NADPH + NH3
Substrates and products: 2-oxoglutarate + NH4+ + NADPH -> L-glutamate + NADP+; L-glutamate + NADP+ + H2O <=> 2-oxoglutarate + NADPH + NH3 (product: biphasic kinetic behavior for ammonia)
Cofactors: NADP+; NADPH
Activators (+): KCl (up to 50mM); NaCl (up to 50 mM)
Inhibitors (-): KCl (more than 50 mM); NaCl (more than 50 mM)
KM: 0.004 mM for NADPH (reductive amination); 0.0064 mM for NADP+ (oxidative deamination); 1 mM for 2-oxoglutarate (reductive amination); 1.7 mM for NH4+ (reductive amination); 2 mM for L-glutamate (reductive amination); 66 mM for NH4+ (reductive amination)
Specific activity: 51.2 µmol/min/mg (reductive amination)
Subunits: homotetramer (4 * 64000, SDS-PAGE)
Molecular weight: 64000 Da (4 * 64000, SDS-PAGE); 280000 Da (gel filtration)
pH optimum: 7 (oxidative deamination); 8 (reductive amination)

BRENDA reference 391684
Organisms: Saccharomyces cerevisiae
Natural substrates and products: L-glutamate + NADP+ + H2O <=> 2-oxoglutarate + NADPH + NH3
Substrates and products: 2-oxoglutarate + NH4+ + NADPH -> L-glutamate + NADP+
Cofactors: NADP+; NADPH
Activators (+): potassium phosphate (up to 0.1 M oxidative deamination)
Inhibitors (-): potassium phosphate (over 0.1 M at oxidative deamination)
KM: 0.028 mM for NADPH (reductive amination); 0.12 mM for NADP+ (oxidative deamination); 0.4 mM for 2-oxoglutarate (reductive amination); 10 mM for NH4+ (reductive amination); 10 mM for L-glutamate (oxidative deamination)
Specific activity: 2.54 µmol/min/mg (reductive amination)
Localisation: nucleus
pH optimum: 6.7 (reductive amination); 9 (oxidative deamination)

Veronese, F.M.; Boccu, E.; Conventi, L. Glutamate dehydrogenase from Escherichia coli: induction, purification and properties of the enzyme (1975), Biochim. Biophys. Acta, 377, 217-228.
Organisms: Escherichia coli, Escherichia coli MRE 600
Natural substrates and products: L-glutamate + NADP+ + H2O <=> 2-oxoglutarate + NADPH + NH3 [Escherichia coli, Escherichia coli MRE 600]
Cofactors: NADP+ [Escherichia coli]; NADPH [Escherichia coli]
Activators (+): AMP (slight activation up to 1 mM) [Escherichia coli]; ATP (at 2 mM, 50% activation) [Escherichia coli]
Inhibitors (-): AMP (inhibitory at higher concentrations than 1 mM) [Escherichia coli]; Urea (at 8 M stable for 10 min) [Escherichia coli]
Specific activity: 250 µmol/min/mg (oxidative deamination) [Escherichia coli]
Subunits: x * 46000, SDS-PAGE [Escherichia coli]
Molecular weight: 46000 Da (x * 46000, SDS-PAGE) [Escherichia coli]; 245000 Da (gel filtration) [Escherichia coli]
pH optimum: 8 (reductive amination) [Escherichia coli]; 9 (oxidative deamination) [Escherichia coli]
Storage: 4°C, 0.1 M phosphate buffer, several days, no loss of activity [Escherichia coli]

Enzyme: EC 1.4.1.4: glutamate dehydrogenase (NADP+).
Ohshima 1993, Protein: strain DSM 3638 [Pyrococcus furiosus]; strain DSM 3773 [Pyrococcus woesei]
Hudson 1993, Protein: isolate AN1
Bascomb 1987, Protein: two isoenzymes alpha-subunits at 2 mM ammonia and beta-subunits at 29 mM ammonia
Florencio 1987, Protein: strain PCC 6803